# hsa-miR-342-3p
Organism: Homo sapiens
Identifier: MIMAT0000753

Regulation collected from pathway and interaction resources:
- SPI1 (Transcription factor PU.1) induces transcription of hsa-miR-342-3p [ExTRI, TransmiR; PMID 19151778, 21730352]
- HES5 (Transcription factor HES-5) represses transcription of hsa-miR-342-3p [TransmiR; PMID 28344005]
- STAT6 (Signal transducer and activator of transcription 6) induces transcription of hsa-miR-342-3p [TransmiR; PMID 27245778]